Organism: Arabidopsis thaliana
Source: ATRM (Arabidopsis Transcriptional Regulatory Map)

Activated targets (9):
- ACS2 (AT1G01480), 1-amino-cyclopropane-1-carboxylate synthase 2: PMID 15960614
- IAA12 (AT1G04550), AUX/IAA transcriptional regulator family protein: PMID 21478855
- ESR1 (AT1G12980), Integrase-type DNA-binding superfamily protein: PMID 19369397
- MP (AT1G19850), Transcriptional factor B3 family protein / auxin-responsive factor AUX/IAA-like protein: PMID 21478855
- PIN1 (AT1G73590), Auxin efflux carrier family protein: PMID 18685044, 17217464
- PLT1 (AT3G20840), Integrase-type DNA-binding superfamily protein: PMID 16006581
- ACS6 (AT4G11280), 1-aminocyclopropane-1-carboxylic acid (acc) synthase 6: PMID 15960614
- ATHB8 (AT4G32880), homeobox-leucine zipper protein ATHB-8: PMID 20592815, 19901531, 19710171
- ACS8 (AT4G37770), 1-amino-cyclopropane-1-carboxylate synthase 8: PMID 15960614

Regulon: MP regulon
Regulator gene: AT1G19850, Transcriptional factor B3 family protein / auxin-responsive factor AUX/IAA-like protein
